Type: chemical
Organism: Homo sapiens

Curated causal relations that act on it:
- ZNT1-ZNT2 proton-coupled zinc antiporter complex (complex: SLC30A2, SLC30A1) up-regulates the quantity of [this chemical] by relocalization (indirect).
  Evidence (PMID 29048339; Homo sapiens): ZNT transporters function as zinc/proton exchangers [19,20], and can form homodimers or heterodimers. This review outlines the functions of ZNT and ZIP transporters in the regulation and function of secretory pathways, in particular, the early secretory pathway, focusing on several recent aspects of the molecular processes underlying the ER stress response, as well as the activation of zinc-requiring ectoenzymes. Zinc transporters also play important roles in secretory granules/vesicles that contain high amounts of zinc, such as insulin granules, synaptic vesicles, and secretory vesicles involved in milk secretion
- ZNT1-ZNT3 proton-coupled zinc antiporter complex (complex: SLC30A3, SLC30A1) up-regulates the quantity of [this chemical] by relocalization (indirect).
  Evidence (PMID 29048339; Homo sapiens): ZNT transporters function as zinc/proton exchangers [19,20], and can form homodimers or heterodimers. This review outlines the functions of ZNT and ZIP transporters in the regulation and function of secretory pathways, in particular, the early secretory pathway, focusing on several recent aspects of the molecular processes underlying the ER stress response, as well as the activation of zinc-requiring ectoenzymes. Zinc transporters also play important roles in secretory granules/vesicles that contain high amounts of zinc, such as insulin granules, synaptic vesicles, and secretory vesicles involved in milk secretion
- ZNT1-ZNT4 proton-coupled zinc antiporter complex (complex: SLC30A4, SLC30A1) up-regulates the quantity of [this chemical] by relocalization (indirect).
  Evidence (PMID 29048339; Homo sapiens): ZNT transporters function as zinc/proton exchangers [19,20], and can form homodimers or heterodimers. This review outlines the functions of ZNT and ZIP transporters in the regulation and function of secretory pathways, in particular, the early secretory pathway, focusing on several recent aspects of the molecular processes underlying the ER stress response, as well as the activation of zinc-requiring ectoenzymes. Zinc transporters also play important roles in secretory granules/vesicles that contain high amounts of zinc, such as insulin granules, synaptic vesicles, and secretory vesicles involved in milk secretion
- ZNT2-ZNT10 proton-coupled zinc antiporter complex (complex: SLC30A10, SLC30A2) up-regulates the quantity of [this chemical] by relocalization (indirect).
  Evidence (PMID 29048339; Homo sapiens): ZNT transporters function as zinc/proton exchangers [19,20], and can form homodimers or heterodimers. This review outlines the functions of ZNT and ZIP transporters in the regulation and function of secretory pathways, in particular, the early secretory pathway, focusing on several recent aspects of the molecular processes underlying the ER stress response, as well as the activation of zinc-requiring ectoenzymes. Zinc transporters also play important roles in secretory granules/vesicles that contain high amounts of zinc, such as insulin granules, synaptic vesicles, and secretory vesicles involved in milk secretion
- ZNT2-ZNT3 proton-coupled zinc antiporter complex (complex: SLC30A3, SLC30A2) up-regulates the quantity of [this chemical] by relocalization (indirect).
  Evidence (PMID 29048339; Homo sapiens): ZNT transporters function as zinc/proton exchangers [19,20], and can form homodimers or heterodimers. This review outlines the functions of ZNT and ZIP transporters in the regulation and function of secretory pathways, in particular, the early secretory pathway, focusing on several recent aspects of the molecular processes underlying the ER stress response, as well as the activation of zinc-requiring ectoenzymes. Zinc transporters also play important roles in secretory granules/vesicles that contain high amounts of zinc, such as insulin granules, synaptic vesicles, and secretory vesicles involved in milk secretion
- ZNT2-ZNT4 proton-coupled zinc antiporter complex (complex: SLC30A2, SLC30A4) up-regulates the quantity of [this chemical] by relocalization (indirect).
  Evidence (PMID 29048339; Homo sapiens): ZNT transporters function as zinc/proton exchangers [19,20], and can form homodimers or heterodimers. This review outlines the functions of ZNT and ZIP transporters in the regulation and function of secretory pathways, in particular, the early secretory pathway, focusing on several recent aspects of the molecular processes underlying the ER stress response, as well as the activation of zinc-requiring ectoenzymes. Zinc transporters also play important roles in secretory granules/vesicles that contain high amounts of zinc, such as insulin granules, synaptic vesicles, and secretory vesicles involved in milk secretion
- ZNT3-ZNT10 proton-coupled zinc antiporter complex (complex: SLC30A10, SLC30A3) up-regulates the quantity of [this chemical] by relocalization (indirect).
  Evidence (PMID 29048339; Homo sapiens): ZNT transporters function as zinc/proton exchangers [19,20], and can form homodimers or heterodimers. This review outlines the functions of ZNT and ZIP transporters in the regulation and function of secretory pathways, in particular, the early secretory pathway, focusing on several recent aspects of the molecular processes underlying the ER stress response, as well as the activation of zinc-requiring ectoenzymes. Zinc transporters also play important roles in secretory granules/vesicles that contain high amounts of zinc, such as insulin granules, synaptic vesicles, and secretory vesicles involved in milk secretion
- ZNT3-ZNT4 proton-coupled zinc antiporter complex (complex: SLC30A4, SLC30A3) up-regulates the quantity of [this chemical] by relocalization (indirect).
  Evidence (PMID 29048339; Homo sapiens): ZNT transporters function as zinc/proton exchangers [19,20], and can form homodimers or heterodimers. This review outlines the functions of ZNT and ZIP transporters in the regulation and function of secretory pathways, in particular, the early secretory pathway, focusing on several recent aspects of the molecular processes underlying the ER stress response, as well as the activation of zinc-requiring ectoenzymes. Zinc transporters also play important roles in secretory granules/vesicles that contain high amounts of zinc, such as insulin granules, synaptic vesicles, and secretory vesicles involved in milk secretion
- ZNT4-ZNT10 proton-coupled zinc antiporter complex (complex: SLC30A4, SLC30A10) up-regulates the quantity of [this chemical] by relocalization (indirect).
  Evidence (PMID 29048339; Homo sapiens): ZNT transporters function as zinc/proton exchangers [19,20], and can form homodimers or heterodimers. This review outlines the functions of ZNT and ZIP transporters in the regulation and function of secretory pathways, in particular, the early secretory pathway, focusing on several recent aspects of the molecular processes underlying the ER stress response, as well as the activation of zinc-requiring ectoenzymes. Zinc transporters also play important roles in secretory granules/vesicles that contain high amounts of zinc, such as insulin granules, synaptic vesicles, and secretory vesicles involved in milk secretion
- ZNT5-ZNT6 proton-coupled zinc antiporter complex (complex: SLC30A6, SLC30A5) up-regulates the quantity of [this chemical] by relocalization (indirect).
  Evidence (PMID 29048339; Homo sapiens): ZNT transporters function as zinc/proton exchangers [19,20], and can form homodimers or heterodimers. This review outlines the functions of ZNT and ZIP transporters in the regulation and function of secretory pathways, in particular, the early secretory pathway, focusing on several recent aspects of the molecular processes underlying the ER stress response, as well as the activation of zinc-requiring ectoenzymes. Zinc transporters also play important roles in secretory granules/vesicles that contain high amounts of zinc, such as insulin granules, synaptic vesicles, and secretory vesicles involved in milk secretion

Regulated entity: zinc(2+)
Identifier: CHEBI:29105